2-[2-Amino-5-(3,4-dimethoxyphenyl)pyrimidin-4-yl]-5-[(4-bromobenzyl)oxy]phenol
Type: small molecule
Organism: Homo sapiens
Identifier: CID:135651766

Targets:
2-[2-Amino-5-(3,4-dimethoxyphenyl)pyrimidin-4-yl]-5-[(4-bromobenzyl)oxy]phenol (small molecule) up-regulates the activity of GIPR by chemical activation. PMID 31160049